Octanols
Homo sapiens, Comparative Toxicogenomics Database, MeSH D000442

Octanols analog binds to protein:
- L1CAM (PMID 18165316)

Interactions in context:
- ADH5 protein results in increased oxidation of Octanols (PMID 19038239)
- S-Nitrosoglutathione promotes the reaction [ADH5 protein results in increased oxidation of Octanols] (PMID 19038239)
- Octanols inhibits the reaction [Serotonin binds to and results in increased activity of [HTR3A protein binds to HTR3A protein]] (PMID 17360702)
- Octanols inhibits the reaction [Serotonin binds to and results in increased activity of [HTR3A protein binds to HTR3B protein]] (PMID 17360702)
- Octanols analog inhibits the reaction [Ethanol binds to and results in decreased activity of L1CAM protein] (PMID 18165316)
